Mecamylamine
KEGG drug group DG00252

Class:
  Cardiovascular agent
  DG01695  Ganglion-blocking antiadrenergic

Members:
  C07511  Mecamylamine
  D00611  Mecamylamine hydrochloride (USP)  <US>

Comment:
  ATC code: C02BB01
